# GTPase-activating protein BEM2/IPL2 (BEM2, UniProt P39960)

Organism: Saccharomyces cerevisiae S288C

## Regulation
GTPase-activating protein BEM2/IPL2 inhibits (-) GTP-binding protein RHO1

## Function
Rho GTPase activating protein (RhoGAP); involved in the control of cytoskeleton organization and cellular morphogenesis; required for bud emergence; potential GAP for Rho4p. - Yeast Genome